# (S)-3-Hydroxybutanoyl-CoA
KEGG compound C01144
Also called: (S)-3-Hydroxybutyryl-CoA

Properties
Formula: C25H42N7O18P3S
Exact mass: 853.1520
Mol weight: 853.63

Reactions
(S)-3-Hydroxybutanoyl-CoA + NAD+ <=> Acetoacetyl-CoA + NADH + H+ (R01975, EC 1.1.1.35)
(S)-3-Hydroxybutanoyl-CoA + NADP+ <=> Acetoacetyl-CoA + NADPH + H+ (R01976, EC 1.1.1.157)
(S)-3-Hydroxybutanoyl-CoA <=> Crotonoyl-CoA + H2O (R03026, EC 4.2.1.150, 4.2.1.17)
(S)-3-Hydroxybutanoyl-CoA <=> (R)-3-Hydroxybutanoyl-CoA (R03276, EC 5.1.2.3)
3-Hydroxy-5-oxohexanoyl-CoA + CoA <=> (S)-3-Hydroxybutanoyl-CoA + Acetyl-CoA (R07833, EC 2.3.1.-)
2-Hydroxyisobutanoyl-CoA <=> (S)-3-Hydroxybutanoyl-CoA (R11334, EC 5.4.99.64)

Pathways
Fatty acid degradation (map00071)
Lysine degradation (map00310)
Benzoate degradation (map00362)
Tryptophan metabolism (map00380)
Aminobenzoate degradation (map00627)
Butanoate metabolism (map00650)
Carbon fixation pathways in prokaryotes (map00720)
Metabolic pathways (map01100)
Biosynthesis of secondary metabolites (map01110)
Microbial metabolism in diverse environments (map01120)
Carbon metabolism (map01200)
Fatty acid metabolism (map01212)

Modules
Lysine degradation, lysine => saccharopine => acetoacetyl-CoA (M00032)
beta-Oxidation (M00087)
Dicarboxylate-hydroxybutyrate cycle (M00374)
Hydroxypropionate-hydroxybutylate cycle (M00375)
Lysine degradation, bacteria, L-lysine => glutarate => succinate/acetyl-CoA (M00957)

Classification
Lipids > FA  Fatty acyls > FA07 Fatty esters > FA0705 Fatty acyl CoAs

Cross-references
PubChem: 4375
LIPIDMAPS: LMFA07050153
PDB-CCD: 3HC[PDBj]
NIKKAJI: J2.731.656E
